Organism: Lactobacillus brevis ATCC 367
Source: RegPrecise 3
Regulator type: RNA regulatory element
Size: 2 genes in 1 operons
Method: comparative genomics reconstruction; positions are relative to the first gene's start codon

Regulated operons:
- ykkC-ykkD. Element: AATTTGTTCTCTAGG... at -175 (score 70.1). Genes: ykkC (LVIS_2166): Quaternary ammonium compound-resistance protein sugE; ykkD (LVIS_2167): Quaternary ammonium compound-resistance protein sugE.

Regulon: ykkC-yxkD regulon
Biological process: Multidrug resistance
Regulator family: RF00442
Regulog: ykkC-yxkD - Lactobacillaceae
